Curated chemical-gene interactions, Comparative Toxicogenomics Database (part 11 of 37)
Organism: Homo sapiens

- [NOG protein co-treated with the compound co-treated with dorsomorphin co-treated with 4-(5-benzo(1,3)dioxol-5-yl-4-pyridin-2-yl-1H-imidazol-2-yl)benzamide] results in increased expression of CALD1 mRNA (PMID 27188386)
- [NOG protein co-treated with the compound co-treated with dorsomorphin co-treated with 4-(5-benzo(1,3)dioxol-5-yl-4-pyridin-2-yl-1H-imidazol-2-yl)benzamide] results in increased expression of CALHM5 mRNA (PMID 27188386)
- [NOG protein co-treated with the compound co-treated with dorsomorphin co-treated with 4-(5-benzo(1,3)dioxol-5-yl-4-pyridin-2-yl-1H-imidazol-2-yl)benzamide] results in increased expression of CALM1 mRNA (PMID 27188386)
- [NOG protein co-treated with the compound co-treated with dorsomorphin co-treated with 4-(5-benzo(1,3)dioxol-5-yl-4-pyridin-2-yl-1H-imidazol-2-yl)benzamide] results in decreased expression of CALML4 mRNA (PMID 27188386)
- CEBPA protein affects the reaction [the compound results in decreased expression of CALR mRNA] (PMID 32623605)
- [NOG protein co-treated with the compound co-treated with dorsomorphin co-treated with 4-(5-benzo(1,3)dioxol-5-yl-4-pyridin-2-yl-1H-imidazol-2-yl)benzamide] results in decreased expression of CAMK1D mRNA (PMID 27188386)
- [NOG protein co-treated with the compound co-treated with dorsomorphin co-treated with 4-(5-benzo(1,3)dioxol-5-yl-4-pyridin-2-yl-1H-imidazol-2-yl)benzamide] results in decreased expression of CAMK2N1 mRNA (PMID 27188386)
- [NOG protein co-treated with the compound co-treated with dorsomorphin co-treated with 4-(5-benzo(1,3)dioxol-5-yl-4-pyridin-2-yl-1H-imidazol-2-yl)benzamide] results in increased expression of CAMK2N2 mRNA (PMID 27188386)
- [Hydralazine co-treated with the compound] results in increased expression of CAMLG mRNA (PMID 17183730)
- [NOG protein co-treated with the compound co-treated with dorsomorphin co-treated with 4-(5-benzo(1,3)dioxol-5-yl-4-pyridin-2-yl-1H-imidazol-2-yl)benzamide] results in decreased expression of CAMSAP1 mRNA (PMID 27188386)
- [Hydralazine co-treated with the compound] results in increased expression of CANX mRNA (PMID 17183730)
- [NOG protein co-treated with the compound co-treated with dorsomorphin co-treated with 4-(5-benzo(1,3)dioxol-5-yl-4-pyridin-2-yl-1H-imidazol-2-yl)benzamide] results in decreased expression of CAP2 mRNA (PMID 27188386)
- [NOG protein co-treated with the compound co-treated with dorsomorphin co-treated with 4-(5-benzo(1,3)dioxol-5-yl-4-pyridin-2-yl-1H-imidazol-2-yl)benzamide] results in increased expression of CAPN3 mRNA (PMID 27188386)
- [NOG protein co-treated with the compound co-treated with dorsomorphin co-treated with 4-(5-benzo(1,3)dioxol-5-yl-4-pyridin-2-yl-1H-imidazol-2-yl)benzamide] results in decreased expression of CAPN6 mRNA (PMID 27188386)
- [NOG protein co-treated with the compound co-treated with dorsomorphin co-treated with 4-(5-benzo(1,3)dioxol-5-yl-4-pyridin-2-yl-1H-imidazol-2-yl)benzamide] results in decreased expression of CAPRIN1 mRNA (PMID 27188386)
- [NOG protein co-treated with the compound co-treated with dorsomorphin co-treated with 4-(5-benzo(1,3)dioxol-5-yl-4-pyridin-2-yl-1H-imidazol-2-yl)benzamide] results in decreased expression of CAPS2 mRNA (PMID 27188386)
- [NOG protein co-treated with the compound co-treated with dorsomorphin co-treated with 4-(5-benzo(1,3)dioxol-5-yl-4-pyridin-2-yl-1H-imidazol-2-yl)benzamide] results in increased expression of CARD19 mRNA (PMID 27188386)
- [NOG protein co-treated with the compound co-treated with dorsomorphin co-treated with 4-(5-benzo(1,3)dioxol-5-yl-4-pyridin-2-yl-1H-imidazol-2-yl)benzamide] results in decreased expression of CARD8 mRNA (PMID 27188386)
- [NOG protein co-treated with the compound co-treated with dorsomorphin co-treated with 4-(5-benzo(1,3)dioxol-5-yl-4-pyridin-2-yl-1H-imidazol-2-yl)benzamide] results in decreased expression of CARF mRNA (PMID 27188386)
- [Hydralazine co-treated with the compound] results in increased expression of CASD1 mRNA (PMID 17183730)
- [NOG protein co-treated with the compound co-treated with dorsomorphin co-treated with 4-(5-benzo(1,3)dioxol-5-yl-4-pyridin-2-yl-1H-imidazol-2-yl)benzamide] results in decreased expression of CASD1 mRNA (PMID 27188386)
- [NOG protein co-treated with the compound co-treated with dorsomorphin co-treated with 4-(5-benzo(1,3)dioxol-5-yl-4-pyridin-2-yl-1H-imidazol-2-yl)benzamide] results in increased expression of CASP10 mRNA (PMID 27188386)
- Hydroxyurea promotes the reaction [the compound results in increased cleavage of CASP3 protein] (PMID 17653085)
- [the compound co-treated with Decitabine co-treated with TNFSF10 protein] results in increased activity of CASP3 protein (PMID 21771726)
- the compound inhibits the reaction [Cyclophosphamide results in increased cleavage of CASP3 protein] (PMID 34658283)
- the compound inhibits the reaction [Oxidopamine results in increased cleavage of CASP3 protein] (PMID 32167238)
- the compound inhibits the reaction [Staurosporine results in increased activity of CASP3 protein] (PMID 19101580)
- the compound promotes the reaction [Cisplatin results in increased activity of CASP3 protein] (PMID 21507255)
- the compound promotes the reaction [Doxorubicin results in increased activity of CASP3 protein] (PMID 17088416)
- the compound results in increased cleavage of and results in increased activity of CASP3 protein (PMID 22814014)
- the compound inhibits the reaction [Oxidopamine results in increased cleavage of CASP7 protein] (PMID 32167238)
- CASP8 mRNA affects the reaction [[the compound co-treated with Decitabine] results in increased susceptibility to TNFSF10 protein] (PMID 21771726)
- [NOG protein co-treated with the compound co-treated with dorsomorphin co-treated with 4-(5-benzo(1,3)dioxol-5-yl-4-pyridin-2-yl-1H-imidazol-2-yl)benzamide] results in increased expression of CASP8 mRNA (PMID 27188386)
- [the compound co-treated with Arsenic Trioxide] results in increased expression of CASP8 mRNA (PMID 25815518)
- [the compound co-treated with Arsenic Trioxide] results in increased expression of CASP8 protein (PMID 25815518)
- [the compound co-treated with Cladribine] results in increased cleavage of CASP8 protein (PMID 19006566)
- [the compound co-treated with fludarabine] results in increased cleavage of CASP8 protein (PMID 19006566)
- the compound promotes the reaction [Decitabine results in increased expression of CASP8 mRNA] (PMID 21771726)
- the compound promotes the reaction [Decitabine results in increased expression of CASP8 protein] (PMID 21771726)
- the compound results in increased cleavage of and results in increased activity of CASP8 protein (PMID 22814014)
- [the compound co-treated with Arsenic Trioxide] results in increased expression of CASP9 mRNA (PMID 25815518)
- [the compound co-treated with Arsenic Trioxide] results in increased expression of CASP9 protein (PMID 25815518)
- the compound inhibits the reaction [Oxidopamine results in increased cleavage of CASP9 protein] (PMID 32167238)
- the compound results in increased cleavage of and results in increased activity of CASP9 protein (PMID 22814014)
- [NOG protein co-treated with the compound co-treated with dorsomorphin co-treated with 4-(5-benzo(1,3)dioxol-5-yl-4-pyridin-2-yl-1H-imidazol-2-yl)benzamide] results in increased expression of CASQ2 mRNA (PMID 27188386)
- [NOG protein co-treated with the compound co-treated with dorsomorphin co-treated with 4-(5-benzo(1,3)dioxol-5-yl-4-pyridin-2-yl-1H-imidazol-2-yl)benzamide] results in increased expression of CAST mRNA (PMID 27188386)
- [NOG protein co-treated with the compound co-treated with dorsomorphin co-treated with 4-(5-benzo(1,3)dioxol-5-yl-4-pyridin-2-yl-1H-imidazol-2-yl)benzamide] results in decreased expression of CASTOR3P mRNA (PMID 27188386)
- [NOG protein co-treated with the compound co-treated with dorsomorphin co-treated with 4-(5-benzo(1,3)dioxol-5-yl-4-pyridin-2-yl-1H-imidazol-2-yl)benzamide] results in increased expression of CASZ1 mRNA (PMID 27188386)
- [NOG protein co-treated with the compound co-treated with dorsomorphin co-treated with 4-(5-benzo(1,3)dioxol-5-yl-4-pyridin-2-yl-1H-imidazol-2-yl)benzamide] results in decreased expression of CATSPERG mRNA (PMID 27188386)
- [NOG protein co-treated with the compound co-treated with dorsomorphin co-treated with 4-(5-benzo(1,3)dioxol-5-yl-4-pyridin-2-yl-1H-imidazol-2-yl)benzamide] results in increased expression of CAV1 mRNA (PMID 27188386)
- [NOG protein co-treated with the compound co-treated with dorsomorphin co-treated with 4-(5-benzo(1,3)dioxol-5-yl-4-pyridin-2-yl-1H-imidazol-2-yl)benzamide] results in increased expression of CAV2 mRNA (PMID 27188386)
- [NOG protein co-treated with the compound co-treated with dorsomorphin co-treated with 4-(5-benzo(1,3)dioxol-5-yl-4-pyridin-2-yl-1H-imidazol-2-yl)benzamide] results in decreased expression of CAVIN3 mRNA (PMID 27188386)
- [NOG protein co-treated with the compound co-treated with dorsomorphin co-treated with 4-(5-benzo(1,3)dioxol-5-yl-4-pyridin-2-yl-1H-imidazol-2-yl)benzamide] results in decreased expression of CBLB mRNA (PMID 27188386)
- [NOG protein co-treated with the compound co-treated with dorsomorphin co-treated with 4-(5-benzo(1,3)dioxol-5-yl-4-pyridin-2-yl-1H-imidazol-2-yl)benzamide] results in increased expression of CBR1 mRNA (PMID 27188386)
- [NOG protein co-treated with the compound co-treated with dorsomorphin co-treated with 4-(5-benzo(1,3)dioxol-5-yl-4-pyridin-2-yl-1H-imidazol-2-yl)benzamide] results in increased expression of CBS mRNA (PMID 27188386)
- [NOG protein co-treated with the compound co-treated with dorsomorphin co-treated with 4-(5-benzo(1,3)dioxol-5-yl-4-pyridin-2-yl-1H-imidazol-2-yl)benzamide] results in decreased expression of CBX2 mRNA (PMID 27188386)
- [NOG protein co-treated with the compound co-treated with dorsomorphin co-treated with 4-(5-benzo(1,3)dioxol-5-yl-4-pyridin-2-yl-1H-imidazol-2-yl)benzamide] results in decreased expression of CBX5 mRNA (PMID 27188386)
- [Hydralazine co-treated with the compound] results in increased expression of CBX7 mRNA (PMID 17183730)
- [NOG protein co-treated with the compound co-treated with dorsomorphin co-treated with 4-(5-benzo(1,3)dioxol-5-yl-4-pyridin-2-yl-1H-imidazol-2-yl)benzamide] results in decreased expression of CCAR1 mRNA (PMID 27188386)
- [NOG protein co-treated with the compound co-treated with dorsomorphin co-treated with 4-(5-benzo(1,3)dioxol-5-yl-4-pyridin-2-yl-1H-imidazol-2-yl)benzamide] results in increased expression of CCBE1 mRNA (PMID 27188386)
- [NOG protein co-treated with the compound co-treated with dorsomorphin co-treated with 4-(5-benzo(1,3)dioxol-5-yl-4-pyridin-2-yl-1H-imidazol-2-yl)benzamide] results in decreased expression of CCDC102A mRNA (PMID 27188386)
- [NOG protein co-treated with the compound co-treated with dorsomorphin co-treated with 4-(5-benzo(1,3)dioxol-5-yl-4-pyridin-2-yl-1H-imidazol-2-yl)benzamide] results in decreased expression of CCDC102B mRNA (PMID 27188386)
- [NOG protein co-treated with the compound co-treated with dorsomorphin co-treated with 4-(5-benzo(1,3)dioxol-5-yl-4-pyridin-2-yl-1H-imidazol-2-yl)benzamide] results in decreased expression of CCDC136 mRNA (PMID 27188386)
- [Hydralazine co-treated with the compound] results in increased expression of CCDC138 mRNA (PMID 17183730)
- [NOG protein co-treated with the compound co-treated with dorsomorphin co-treated with 4-(5-benzo(1,3)dioxol-5-yl-4-pyridin-2-yl-1H-imidazol-2-yl)benzamide] results in increased expression of CCDC140 mRNA (PMID 27188386)
- [Hydralazine co-treated with the compound] results in decreased expression of CCDC146 mRNA (PMID 17183730)
- [NOG protein co-treated with the compound co-treated with dorsomorphin co-treated with 4-(5-benzo(1,3)dioxol-5-yl-4-pyridin-2-yl-1H-imidazol-2-yl)benzamide] results in decreased expression of CCDC146 mRNA (PMID 27188386)
- [NOG protein co-treated with the compound co-treated with dorsomorphin co-treated with 4-(5-benzo(1,3)dioxol-5-yl-4-pyridin-2-yl-1H-imidazol-2-yl)benzamide] results in decreased expression of CCDC177 mRNA (PMID 27188386)
- [NOG protein co-treated with the compound co-treated with dorsomorphin co-treated with 4-(5-benzo(1,3)dioxol-5-yl-4-pyridin-2-yl-1H-imidazol-2-yl)benzamide] results in increased expression of CCDC184 mRNA (PMID 27188386)
- [NOG protein co-treated with the compound co-treated with dorsomorphin co-treated with 4-(5-benzo(1,3)dioxol-5-yl-4-pyridin-2-yl-1H-imidazol-2-yl)benzamide] results in decreased expression of CCDC18-AS1 mRNA (PMID 27188386)
- [NOG protein co-treated with the compound co-treated with dorsomorphin co-treated with 4-(5-benzo(1,3)dioxol-5-yl-4-pyridin-2-yl-1H-imidazol-2-yl)benzamide] results in decreased expression of CCDC25 mRNA (PMID 27188386)
- [NOG protein co-treated with the compound co-treated with dorsomorphin co-treated with 4-(5-benzo(1,3)dioxol-5-yl-4-pyridin-2-yl-1H-imidazol-2-yl)benzamide] results in increased expression of CCDC3 mRNA (PMID 27188386)
- [Hydralazine co-treated with the compound] results in increased expression of CCDC47 mRNA (PMID 17183730)
- [NOG protein co-treated with the compound co-treated with dorsomorphin co-treated with 4-(5-benzo(1,3)dioxol-5-yl-4-pyridin-2-yl-1H-imidazol-2-yl)benzamide] results in decreased expression of CCDC50 mRNA (PMID 27188386)
- [NOG protein co-treated with the compound co-treated with dorsomorphin co-treated with 4-(5-benzo(1,3)dioxol-5-yl-4-pyridin-2-yl-1H-imidazol-2-yl)benzamide] results in increased expression of CCDC68 mRNA (PMID 27188386)
- [NOG protein co-treated with the compound co-treated with dorsomorphin co-treated with 4-(5-benzo(1,3)dioxol-5-yl-4-pyridin-2-yl-1H-imidazol-2-yl)benzamide] results in increased expression of CCDC69 mRNA (PMID 27188386)
- [NOG protein co-treated with the compound co-treated with dorsomorphin co-treated with 4-(5-benzo(1,3)dioxol-5-yl-4-pyridin-2-yl-1H-imidazol-2-yl)benzamide] results in decreased expression of CCDC80 mRNA (PMID 27188386)
- [Hydralazine co-treated with the compound] results in increased expression of CCDC82 mRNA (PMID 17183730)
- [NOG protein co-treated with the compound co-treated with dorsomorphin co-treated with 4-(5-benzo(1,3)dioxol-5-yl-4-pyridin-2-yl-1H-imidazol-2-yl)benzamide] results in increased expression of CCDC88C mRNA (PMID 27188386)
- [NOG protein co-treated with the compound co-treated with dorsomorphin co-treated with 4-(5-benzo(1,3)dioxol-5-yl-4-pyridin-2-yl-1H-imidazol-2-yl)benzamide] results in decreased expression of CCHCR1 mRNA (PMID 27188386)
- [NOG protein co-treated with the compound co-treated with dorsomorphin co-treated with 4-(5-benzo(1,3)dioxol-5-yl-4-pyridin-2-yl-1H-imidazol-2-yl)benzamide] results in decreased expression of CCK mRNA (PMID 27188386)
- [NOG protein co-treated with the compound co-treated with dorsomorphin co-treated with 4-(5-benzo(1,3)dioxol-5-yl-4-pyridin-2-yl-1H-imidazol-2-yl)benzamide] results in decreased expression of CCKBR mRNA (PMID 27188386)
- [NOG protein co-treated with the compound co-treated with dorsomorphin co-treated with 4-(5-benzo(1,3)dioxol-5-yl-4-pyridin-2-yl-1H-imidazol-2-yl)benzamide] results in decreased expression of CCL2 mRNA (PMID 27188386)
- [Hydralazine co-treated with the compound] results in increased expression of CCL22 mRNA (PMID 17183730)
- [Hydralazine co-treated with the compound] results in increased expression of CCL28 mRNA (PMID 17183730)
- [Hydralazine co-treated with the compound] results in increased expression of CCL4 mRNA (PMID 17183730)
- [Hydralazine co-treated with the compound] results in increased expression of CCM2 mRNA (PMID 17183730)
- [NOG protein co-treated with the compound co-treated with dorsomorphin co-treated with 4-(5-benzo(1,3)dioxol-5-yl-4-pyridin-2-yl-1H-imidazol-2-yl)benzamide] results in increased expression of CCM2L mRNA (PMID 27188386)
- [NOG protein co-treated with the compound co-treated with dorsomorphin co-treated with 4-(5-benzo(1,3)dioxol-5-yl-4-pyridin-2-yl-1H-imidazol-2-yl)benzamide] results in increased expression of CCN1 mRNA (PMID 27188386)
- [Cisplatin co-treated with Pemetrexed co-treated with the compound] results in decreased expression of CCND1 protein (PMID 19351772)
- [NOG protein co-treated with the compound co-treated with dorsomorphin co-treated with 4-(5-benzo(1,3)dioxol-5-yl-4-pyridin-2-yl-1H-imidazol-2-yl)benzamide] results in increased expression of CCNE1 mRNA (PMID 27188386)
- [NOG protein co-treated with the compound co-treated with dorsomorphin co-treated with 4-(5-benzo(1,3)dioxol-5-yl-4-pyridin-2-yl-1H-imidazol-2-yl)benzamide] results in decreased expression of CCNG2 mRNA (PMID 27188386)
- [NOG protein co-treated with the compound co-treated with dorsomorphin co-treated with 4-(5-benzo(1,3)dioxol-5-yl-4-pyridin-2-yl-1H-imidazol-2-yl)benzamide] results in decreased expression of CCNI mRNA (PMID 27188386)
- [NOG protein co-treated with the compound co-treated with dorsomorphin co-treated with 4-(5-benzo(1,3)dioxol-5-yl-4-pyridin-2-yl-1H-imidazol-2-yl)benzamide] results in decreased expression of CCNT2 mRNA (PMID 27188386)
- [NOG protein co-treated with the compound co-treated with dorsomorphin co-treated with 4-(5-benzo(1,3)dioxol-5-yl-4-pyridin-2-yl-1H-imidazol-2-yl)benzamide] results in decreased expression of CCNY mRNA (PMID 27188386)
- [NOG protein co-treated with the compound co-treated with dorsomorphin co-treated with 4-(5-benzo(1,3)dioxol-5-yl-4-pyridin-2-yl-1H-imidazol-2-yl)benzamide] results in increased expression of CCR1 mRNA (PMID 27188386)
- [NOG protein co-treated with the compound co-treated with dorsomorphin co-treated with 4-(5-benzo(1,3)dioxol-5-yl-4-pyridin-2-yl-1H-imidazol-2-yl)benzamide] results in increased expression of CCSER1 mRNA (PMID 27188386)
- [Hydralazine co-treated with the compound] results in increased expression of CCT2 mRNA (PMID 17183730)
- [Hydralazine co-treated with the compound] results in increased expression of CCT7 mRNA (PMID 17183730)
- [Hydralazine co-treated with the compound] results in increased expression of CCZ1B mRNA (PMID 17183730)
- [NOG protein co-treated with the compound co-treated with dorsomorphin co-treated with 4-(5-benzo(1,3)dioxol-5-yl-4-pyridin-2-yl-1H-imidazol-2-yl)benzamide] results in decreased expression of CCZ1B mRNA (PMID 27188386)
- [NOG protein co-treated with the compound co-treated with dorsomorphin co-treated with 4-(5-benzo(1,3)dioxol-5-yl-4-pyridin-2-yl-1H-imidazol-2-yl)benzamide] results in increased expression of CD109 mRNA (PMID 27188386)
- [Hydralazine co-treated with the compound] results in increased expression of CD1C mRNA (PMID 17183730)
- [NOG protein co-treated with the compound co-treated with dorsomorphin co-treated with 4-(5-benzo(1,3)dioxol-5-yl-4-pyridin-2-yl-1H-imidazol-2-yl)benzamide] results in decreased expression of CD200 mRNA (PMID 27188386)
- [NOG protein co-treated with the compound co-treated with dorsomorphin co-treated with 4-(5-benzo(1,3)dioxol-5-yl-4-pyridin-2-yl-1H-imidazol-2-yl)benzamide] results in increased expression of CD24 mRNA (PMID 27188386)
- [NOG protein co-treated with the compound co-treated with dorsomorphin co-treated with 4-(5-benzo(1,3)dioxol-5-yl-4-pyridin-2-yl-1H-imidazol-2-yl)benzamide] results in increased expression of CD274 mRNA (PMID 27188386)
- [NOG protein co-treated with the compound co-treated with dorsomorphin co-treated with 4-(5-benzo(1,3)dioxol-5-yl-4-pyridin-2-yl-1H-imidazol-2-yl)benzamide] results in increased expression of CD302 mRNA (PMID 27188386)
- Acetylcysteine inhibits the reaction [the compound results in increased expression of CD36 mRNA] (PMID 33007364)
- Acetylcysteine inhibits the reaction [the compound results in increased expression of CD36 protein] (PMID 33007364)
- allyl sulfide inhibits the reaction [the compound results in increased expression of CD36 mRNA] (PMID 33007364)
- allyl sulfide inhibits the reaction [the compound results in increased expression of CD36 protein] (PMID 33007364)
- [NOG protein co-treated with the compound co-treated with dorsomorphin co-treated with 4-(5-benzo(1,3)dioxol-5-yl-4-pyridin-2-yl-1H-imidazol-2-yl)benzamide] results in increased expression of CD44 mRNA (PMID 27188386)
- [NOG protein co-treated with the compound co-treated with dorsomorphin co-treated with 4-(5-benzo(1,3)dioxol-5-yl-4-pyridin-2-yl-1H-imidazol-2-yl)benzamide] results in decreased expression of CD46 mRNA (PMID 27188386)
- [NOG protein co-treated with the compound co-treated with dorsomorphin co-treated with 4-(5-benzo(1,3)dioxol-5-yl-4-pyridin-2-yl-1H-imidazol-2-yl)benzamide] results in decreased expression of CD47 mRNA (PMID 27188386)
- [NOG protein co-treated with the compound co-treated with dorsomorphin co-treated with 4-(5-benzo(1,3)dioxol-5-yl-4-pyridin-2-yl-1H-imidazol-2-yl)benzamide] results in increased expression of CD47 mRNA (PMID 27188386)
- [NOG protein co-treated with the compound co-treated with dorsomorphin co-treated with 4-(5-benzo(1,3)dioxol-5-yl-4-pyridin-2-yl-1H-imidazol-2-yl)benzamide] results in increased expression of CD55 mRNA (PMID 27188386)
- [NOG protein co-treated with the compound co-treated with dorsomorphin co-treated with 4-(5-benzo(1,3)dioxol-5-yl-4-pyridin-2-yl-1H-imidazol-2-yl)benzamide] results in increased expression of CD58 mRNA (PMID 27188386)
- [Hydralazine co-treated with the compound] results in increased expression of CD63 mRNA (PMID 17183730)
- [NOG protein co-treated with the compound co-treated with dorsomorphin co-treated with 4-(5-benzo(1,3)dioxol-5-yl-4-pyridin-2-yl-1H-imidazol-2-yl)benzamide] results in decreased expression of CD82 mRNA (PMID 27188386)
- [NOG protein co-treated with the compound co-treated with dorsomorphin co-treated with 4-(5-benzo(1,3)dioxol-5-yl-4-pyridin-2-yl-1H-imidazol-2-yl)benzamide] results in increased expression of CD9 mRNA (PMID 27188386)
- [NOG protein co-treated with the compound co-treated with dorsomorphin co-treated with 4-(5-benzo(1,3)dioxol-5-yl-4-pyridin-2-yl-1H-imidazol-2-yl)benzamide] results in increased expression of CD99 mRNA (PMID 27188386)
- [NOG protein co-treated with the compound co-treated with dorsomorphin co-treated with 4-(5-benzo(1,3)dioxol-5-yl-4-pyridin-2-yl-1H-imidazol-2-yl)benzamide] results in decreased expression of CD99L2 mRNA (PMID 27188386)
- [NOG protein co-treated with the compound co-treated with dorsomorphin co-treated with 4-(5-benzo(1,3)dioxol-5-yl-4-pyridin-2-yl-1H-imidazol-2-yl)benzamide] results in increased expression of CDA mRNA (PMID 27188386)
- [Hydralazine co-treated with the compound] results in increased expression of CDADC1 mRNA (PMID 17183730)
- [NOG protein co-treated with the compound co-treated with dorsomorphin co-treated with 4-(5-benzo(1,3)dioxol-5-yl-4-pyridin-2-yl-1H-imidazol-2-yl)benzamide] results in increased expression of CDADC1 mRNA (PMID 27188386)
- [NOG protein co-treated with the compound co-treated with dorsomorphin co-treated with 4-(5-benzo(1,3)dioxol-5-yl-4-pyridin-2-yl-1H-imidazol-2-yl)benzamide] results in decreased expression of CDC14A mRNA (PMID 27188386)
- [Hydralazine co-treated with the compound] results in increased expression of CDC37 mRNA (PMID 17183730)
- [Hydralazine co-treated with the compound] results in increased expression of CDC42 mRNA (PMID 17183730)
- [NOG protein co-treated with the compound co-treated with dorsomorphin co-treated with 4-(5-benzo(1,3)dioxol-5-yl-4-pyridin-2-yl-1H-imidazol-2-yl)benzamide] results in increased expression of CDCA7 mRNA (PMID 27188386)
- [NOG protein co-treated with the compound co-treated with dorsomorphin co-treated with 4-(5-benzo(1,3)dioxol-5-yl-4-pyridin-2-yl-1H-imidazol-2-yl)benzamide] results in increased expression of CDCA7L mRNA (PMID 27188386)
- [NOG protein co-treated with the compound co-treated with dorsomorphin co-treated with 4-(5-benzo(1,3)dioxol-5-yl-4-pyridin-2-yl-1H-imidazol-2-yl)benzamide] results in increased expression of CDH1 mRNA (PMID 27188386)
- [NOG protein co-treated with the compound co-treated with dorsomorphin co-treated with 4-(5-benzo(1,3)dioxol-5-yl-4-pyridin-2-yl-1H-imidazol-2-yl)benzamide] results in increased expression of CDH10 mRNA (PMID 27188386)
- [NOG protein co-treated with the compound co-treated with dorsomorphin co-treated with 4-(5-benzo(1,3)dioxol-5-yl-4-pyridin-2-yl-1H-imidazol-2-yl)benzamide] results in increased expression of CDH18 mRNA (PMID 27188386)
- [NOG protein co-treated with the compound co-treated with dorsomorphin co-treated with 4-(5-benzo(1,3)dioxol-5-yl-4-pyridin-2-yl-1H-imidazol-2-yl)benzamide] results in decreased expression of CDH2 mRNA (PMID 27188386)
- [NOG protein co-treated with the compound co-treated with dorsomorphin co-treated with 4-(5-benzo(1,3)dioxol-5-yl-4-pyridin-2-yl-1H-imidazol-2-yl)benzamide] results in increased expression of CDH23 mRNA (PMID 27188386)
- [NOG protein co-treated with the compound co-treated with dorsomorphin co-treated with 4-(5-benzo(1,3)dioxol-5-yl-4-pyridin-2-yl-1H-imidazol-2-yl)benzamide] results in increased expression of CDH3 mRNA (PMID 27188386)
- [NOG protein co-treated with the compound co-treated with dorsomorphin co-treated with 4-(5-benzo(1,3)dioxol-5-yl-4-pyridin-2-yl-1H-imidazol-2-yl)benzamide] results in increased expression of CDH5 mRNA (PMID 27188386)
- [NOG protein co-treated with the compound co-treated with dorsomorphin co-treated with 4-(5-benzo(1,3)dioxol-5-yl-4-pyridin-2-yl-1H-imidazol-2-yl)benzamide] results in increased expression of CDH6 mRNA (PMID 27188386)
- [NOG protein co-treated with the compound co-treated with dorsomorphin co-treated with 4-(5-benzo(1,3)dioxol-5-yl-4-pyridin-2-yl-1H-imidazol-2-yl)benzamide] results in increased expression of CDH7 mRNA (PMID 27188386)
- [NOG protein co-treated with the compound co-treated with dorsomorphin co-treated with 4-(5-benzo(1,3)dioxol-5-yl-4-pyridin-2-yl-1H-imidazol-2-yl)benzamide] results in decreased expression of CDH8 mRNA (PMID 27188386)
- [NOG protein co-treated with the compound co-treated with dorsomorphin co-treated with 4-(5-benzo(1,3)dioxol-5-yl-4-pyridin-2-yl-1H-imidazol-2-yl)benzamide] results in decreased expression of CDHR1 mRNA (PMID 27188386)
- [Hydralazine co-treated with the compound] results in increased expression of CDK12 mRNA (PMID 17183730)
- [NOG protein co-treated with the compound co-treated with dorsomorphin co-treated with 4-(5-benzo(1,3)dioxol-5-yl-4-pyridin-2-yl-1H-imidazol-2-yl)benzamide] results in decreased expression of CDK12 mRNA (PMID 27188386)
- [NOG protein co-treated with the compound co-treated with dorsomorphin co-treated with 4-(5-benzo(1,3)dioxol-5-yl-4-pyridin-2-yl-1H-imidazol-2-yl)benzamide] results in decreased expression of CDK16 mRNA (PMID 27188386)
- [NOG protein co-treated with the compound co-treated with dorsomorphin co-treated with 4-(5-benzo(1,3)dioxol-5-yl-4-pyridin-2-yl-1H-imidazol-2-yl)benzamide] results in decreased expression of CDK19 mRNA (PMID 27188386)
- [NOG protein co-treated with the compound co-treated with dorsomorphin co-treated with 4-(5-benzo(1,3)dioxol-5-yl-4-pyridin-2-yl-1H-imidazol-2-yl)benzamide] results in decreased expression of CDK3 mRNA (PMID 27188386)
- [Hydralazine co-treated with the compound] results in increased expression of CDK4 mRNA (PMID 17183730)
- [NOG protein co-treated with the compound co-treated with dorsomorphin co-treated with 4-(5-benzo(1,3)dioxol-5-yl-4-pyridin-2-yl-1H-imidazol-2-yl)benzamide] results in increased expression of CDK6 mRNA (PMID 27188386)
- [NOG protein co-treated with the compound co-treated with dorsomorphin co-treated with 4-(5-benzo(1,3)dioxol-5-yl-4-pyridin-2-yl-1H-imidazol-2-yl)benzamide] results in decreased expression of CDKL3 mRNA (PMID 27188386)
- Celecoxib promotes the reaction [the compound results in increased expression of CDKN1A protein] (PMID 21737646)
- [Cisplatin co-treated with Pemetrexed co-treated with the compound] results in increased expression of CDKN1A protein (PMID 19351772)
- Hydroxyurea inhibits the reaction [the compound results in increased expression of CDKN1A protein] (PMID 17653085)
- [the compound co-treated with Hydroxyurea] results in increased expression of CDKN1A mRNA (PMID 17653085)
- the compound promotes the reaction [Celecoxib results in increased expression of CDKN1A protein] (PMID 21737646)
- the compound promotes the reaction [Decitabine results in increased expression of CDKN1A protein] (PMID 18223691)
- Celecoxib promotes the reaction [the compound results in increased expression of CDKN1B protein] (PMID 21737646)
- [the compound co-treated with Hydroxyurea] results in increased expression of CDKN1B mRNA (PMID 17653085)
- the compound promotes the reaction [Celecoxib results in increased expression of CDKN1B protein] (PMID 21737646)
- [NOG protein co-treated with the compound co-treated with dorsomorphin co-treated with 4-(5-benzo(1,3)dioxol-5-yl-4-pyridin-2-yl-1H-imidazol-2-yl)benzamide] results in decreased expression of CDKN2AIPNL mRNA (PMID 27188386)
- [the compound co-treated with Arsenic Trioxide] results in increased expression of CDKN2B mRNA (PMID 19099629)
- [NOG protein co-treated with the compound co-treated with dorsomorphin co-treated with 4-(5-benzo(1,3)dioxol-5-yl-4-pyridin-2-yl-1H-imidazol-2-yl)benzamide] results in increased expression of CDKN2C mRNA (PMID 27188386)
- [NOG protein co-treated with the compound co-treated with dorsomorphin co-treated with 4-(5-benzo(1,3)dioxol-5-yl-4-pyridin-2-yl-1H-imidazol-2-yl)benzamide] results in increased expression of CDON mRNA (PMID 27188386)
- [Hydralazine co-treated with the compound] results in increased expression of CDR2 mRNA (PMID 17183730)
- [NOG protein co-treated with the compound co-treated with dorsomorphin co-treated with 4-(5-benzo(1,3)dioxol-5-yl-4-pyridin-2-yl-1H-imidazol-2-yl)benzamide] results in increased expression of CDS1 mRNA (PMID 27188386)

Compound: Valproic Acid (MeSH D014635)
